A KEGG ortholog group

[Pathways]
  Rap1 signaling pathway (map04015)
  Adherens junction (map04520)

This ortholog is FERM, RhoGEF and pleckstrin domain protein 2.
KEGG ortholog K06082
Symbol: FARP2, FRG

[Genes in model organisms]
  Homo sapiens (human): FARP2
  Mus musculus (house mouse): Farp2
  Drosophila melanogaster (fruit fly): Cdep
  Caenorhabditis elegans (nematode): frm-3
  Rattus norvegicus (rat): Farp2
  Danio rerio (zebrafish): farp2

[References]
  Fukuhara T et al. Activation of Cdc42 by trans interactions of the cell adhesion molecules nectins through c-Src and Cdc42-GEF FRG. J Cell Biol 166:393-405 (2004) doi:10.1083/jcb.200401093
  Kubo T et al. A novel FERM domain including guanine nucleotide exchange factor is involved in Rac signaling and regulates neurite remodeling. J Neurosci 22:8504-13 (2002) doi:10.1523/JNEUROSCI.22-19-08504.2002
